ZKSCAN7 (Homo sapiens): relations recorded in Comparative Toxicogenomics Database
This database curates links between chemicals and genes. Its gene-to-gene pairs are inferred by rule, often only because both genes are linked to the same chemical, so the cited papers may not show a direct effect.

ZKSCAN7 has its expression controlled by TP53 [PMID 19946333].
ZKSCAN7 is affected by 2-palmitoylglycerol [PMID 37199045]; Arsenic [PMID 25304211]; CGP 52608 [PMID 28238834]; Delta(9)-tetrahydrocannabinol [PMID 29691375]; aflatoxin B1 [PMID 27153756]; arsenite(3-) [PMID 23974009]; benzatropine [PMID 34122009]; benzo[a]pyrene [PMID 27901495]; bisphenol A [PMID 31601247]; caffeine [PMID 35688186]; calcitriol [PMID 16002434]; cannabidiol [PMID 34122009]; clothianidin [PMID 31626844]; copper(II) sulfate [PMID 19549813]; formaldehyde [PMID 20655997]; hydroquinone O-beta-D-glucopyranoside [PMID 17103032]; levonorgestrel [PMID 19074003]; silicon dioxide [PMID 25351596]; sunitinib [PMID 31533062]; testosterone undecanoate [PMID 19074003]; urethane [PMID 28818685]; valproic acid [PMID 29154799].
ZKSCAN7 is in a complex with RORA.